MNXR180450: Gamma Glutamyl Kinase

Reaction: ATP (MNXM3) + L-glutamate (MNXM741173) = ADP (MNXM40333) + Glutamate 5 Phosphate (MNXM525958)
Not balanced or not checked.
Compounds:
- ATP (MNXM3; chebi:30616), C10H12N5O13P3, charge -4, SMILES NC1=NC=NC2=C1N=CN2[C@@H]1O[C@H](COP(=O)([O-])OP(=O)([O-])OP(=O)([O-])[O-])[C@@H](O)[C@H]1O
- L-glutamate (MNXM741173; chebi:29985), C5H8NO4, charge -1, SMILES [NH3+][C@@H](CCC(=O)[O-])C(=O)[O-]
- ADP (MNXM40333; chebi:456216), C10H12N5O10P2, charge -3, SMILES NC1=NC=NC2=C1N=CN2[C@@H]1O[C@H](COP(=O)([O-])OP(=O)([O-])[O-])[C@@H](O)[C@H]1O
- Glutamate 5 Phosphate (MNXM525958; seedM:cpd29992)
EC numbers: 2.7.2.11 (glutamate 5-kinase)

The same reaction in each source database:
- ModelSEED rxn33944 (Gamma Glutamyl Kinase; JM_Cre_266): ATP + L-Glutamate = ADP + Glutamate 5 Phosphate
